A KEGG ortholog group

## Functional classification
- KEGG Orthology (KO) > Brite Hierarchies > Protein families: metabolism > Peptidases and inhibitors
- KEGG Orthology (KO) > Brite Hierarchies > Viral protein families > Viral proteins
- Peptidases and inhibitors > Cysteine peptidases > Family C57: vaccinia virus I7 peptidase family
- Viral proteins > dsDNA viruses > Poxviridae

The ortholog described above: Poxviridae core protease I7
KEGG ortholog K25927
Symbol: I7L
EC: 3.4.22.-

## References
- Schmitt JF and Stunnenberg HG. Sequence and transcriptional analysis of the vaccinia virus HindIII I fragment. J Virol 62:1889-97 (1988) PMID:2835495
- Byrd CM et al. The vaccinia virus I7L gene product is the core protein proteinase. J Virol 76:8973-6 (2002) doi:10.1128/jvi.76.17.8973-8976.2002
